# hsa-miR-6851-3p

Organism: Mus musculus
Source: miRTarBase
Content: experimentally tested microRNA to target interactions; genes are those of the organism named

Weak evidence from HITS-CLIP聽, PMID 24038734 (1):
Timp3
